Organism: Homo sapiens
Source: UniProt family, subfamily

Members (5):
- CCNC, CCNH, CCNK, CCNT1, CCNT2

Category: Cyclin C